# beta-D-Galactosyl-(1->4)-N-acetyl-beta-D-glucosaminyl-R
KEGG compound C00694
Also called: beta-D-Galactosyl-1,4-N-acetyl-D-glucosaminyl-R; beta-D-Galactosyl-(1->4)-N-acetyl-D-glucosaminyl-R

Properties
  Formula: C14H24NO11R

Reactions
  UDP-N-acetyl-alpha-D-glucosamine + beta-D-Galactosyl-(1->4)-N-acetyl-beta-D-glucosaminyl-R <=> UDP + N-Acetyl-beta-D-glucosaminyl-1,3-beta-D-galactosyl-1,4-N-acetyl-D-glucosaminyl-R (R02789, EC 2.4.1.149)
  UDP-N-acetyl-alpha-D-glucosamine + beta-D-Galactosyl-(1->4)-N-acetyl-beta-D-glucosaminyl-R <=> UDP + N-Acetyl-beta-D-glucosaminyl-1,6-beta-D-galactosyl-1,4-N-acetyl-D-glucosaminyl-R (R02790, EC 2.4.1.150)
  UDP-alpha-D-galactose + beta-D-Galactosyl-(1->4)-N-acetyl-beta-D-glucosaminyl-R <=> UDP + alpha-D-Galactosyl-1,3-beta-D-galactosyl-1,4-N-acetyl-D-glucosaminyl-R (R02791, EC 2.4.1.87)
  GDP-L-fucose + beta-D-Galactosyl-(1->4)-N-acetyl-beta-D-glucosaminyl-R <=> GDP + beta-D-Galactosyl-(1->4)-[alpha-L-fucosyl-(1->3)]-N-acetyl-D-glucosaminyl-R (R03519, EC 2.4.1.152)
  GDP-L-fucose + beta-D-Galactosyl-(1->4)-N-acetyl-beta-D-glucosaminyl-R <=> GDP + alpha-L-Fucosyl-(1->2)-beta-D-galactosyl-(1->4)-N-acetyl-beta-D-glucosaminyl-R (R11601, EC 2.4.1.344)

Comment
  Generic compound in reaction hierarchy

Cross-references
  PubChem: 3962
  ChEBI: 12357
